Ortholog: ATP-dependent Clp protease ATP-binding subunit ClpE
KEGG ortholog K03697
Symbol: clpE

[Functional classification]
KEGG Orthology (KO) > Brite Hierarchies > Protein families: genetic information processing > Chaperones and folding catalysts
Chaperones and folding catalysts > Heat shock proteins > HSP100

[Genes in model organisms]
Bacillus subtilis subsp. subtilis 168: clpE

[Cross-references]
COG: COG0542

[References]
Miethke M et al. Involvement of Bacillus subtilis ClpE in CtsR degradation and protein quality control. J Bacteriol 188:4610-9 (2006) PMID:16788169
